snx5 (ZFIN:ZDB-GENE-040426-2857)
GO-CAM causal activity model. Organism: Danio rerio.

Annotated activities:
- snx5 acts causally upstream of or within hemopoiesis [PMID 16857196]
- snx5 acts causally upstream of or within Notch signaling pathway [PMID 25645681]
- snx5 acts causally upstream of or within gliogenesis [PMID 25645681]
- snx5 acts causally upstream of or within blood vessel morphogenesis [PMID 16857196]
- snx5 acts causally upstream of or within retina development in camera-type eye [PMID 25645681]
- snx5 has protein binding [PMID 16857196]
Other statements:
- snx5 (located in early endosome) [PMID 16857196]